L-tyrosine,iodide:NADP+ oxidoreductase (iodinating)
KEGG reaction R09521

Equation
L-Tyrosine + NADP+ + Iodide <=> 3-Iodo-L-tyrosine + NADPH

Compounds
  NADPH (C00005, C21H30N7O17P3)
  NADP+ (C00006, C21H29N7O17P3)
  L-Tyrosine (C00082, C9H11NO3)
  Iodide (C00708, I)
  3-Iodo-L-tyrosine (C02515, C9H10INO3)

Substrate-product pairs
  NADPH / NADP+ (RC00001)
  L-Tyrosine / 3-Iodo-L-tyrosine (RC00949)

Enzymes
  1.23.1.1 (+)-pinoresinol reductase (EC 1.21.1.1)

Comment
  the first step of two-step reaction (see R10059, R09521+R09522)

Cross-references
  RHEA: 27456
